AMPK-Nrf2 Signaling Pathway in Phrenic Motoneurons following Cervical Spinal Cord Injury
AMPK-Nrf2 Signaling Pathway in Phrenic Motoneurons following Cervical Spinal Cord Injury. Pauline Michel-Flutot, et al. Antioxidants (Basel). 2022 Sep;11(9):1665. PMC9495920, F8

Proposed schematic of Nrf2 signaling pathway activation through phosphorylation of AMPK following spinal cord injury. Following axotomy, synaptic terminals release all their neurotransmitters, including glutamate. This glutamate excessively activates its receptors (AMPA, NMDA, and Kainate), which leads to glutamate excitotoxicity in postsynaptic neurons (here, phrenic motoneurons). Intracellularly, it induces an increase in the calcium concentration, leading to increased reactive oxygen species (ROS) production by mitochondria. These ROS, associated with the increased calcium concentration, provoke AMPK phosphorylation. pAMPK then facilitates Nrf2 nucleus translocation, leading to an increase in the antioxidant response mediated by Nrf2 and its effectors (NQO1, HO-1).

Text mining of the figure suggests these Homo sapiens genes: GRIK1, GRIK2, GRIK3, GRIK4, GRIK5, PRKAA1, PRKAA2, PRKAB1, PRKAB2, PRKAG1, PRKAG2, PRKAG3, GABPA, NFE2L2, HMOX1, NQO1, C2
